Organism: Pseudomonas aeruginosa PAO1
Location: Cytoplasmic
General function: response to hydrogen peroxide, oxidation-reduction process
Specific function: peroxiredoxin activity, peroxiredoxin activity, antioxidant activity, oxidoreductase activity

Gene Ontology:
Function: peroxiredoxin activity; peroxiredoxin activity; antioxidant activity; oxidoreductase activity
Process: response to hydrogen peroxide; oxidation-reduction process

Protein: probable antioxidant protein (PA3450); also called lsfA